Organism: Mycobacteriaceae
Source: RegPrecise 3
Regulator type: Transcription factor
Genomes: Mycobacterium sp. JLS (1 genes); Mycobacterium smegmatis str. MC2 155 (2 genes); Mycobacterium flavescens PYR-GCK (1 genes); Mycobacterium vanbaalenii PYR-1 (1 genes); Mycobacterium abscessus ATCC 19977 (1 genes)
Most common sites: GAGGCCAGTAT-(4)-CGACTGGCTAT-(7)-CAAGCCAGATC, GCAGCCAGTAT-(4)-CAACTGGCTAT-(7)-CAAGCCAGTCG, GAGGCCAGTAT-(4)-AGACTGGCTAT-(7)-CAAGCCACTTC, GAGGCCAGTAT-(4)-GAACTGGATAT-(7)-CAAGCCAGATG, AAAGCCAGTGT-(4)-CAACTGGCTAT-(7)-CAAGCCAGTTG

Regulated gene orthologs, most conserved first:
- COG2364 (putative integral membrane protein): 5 of 5 genomes (Mjls_1836, MSMEG_2325, Mflv_4274, Mvan_2085, MAB_3386c)

Regulog: PdxR3 - Mycobacteriaceae
Biological process: Pyridoxine/pyridoxal homeostasis
Regulator family: GntR/MocR
